hsa-miR-5681b
Homo sapiens, miRTarBase

Content: experimentally tested microRNA to target interactions; genes are those of the organism named

Weak evidence from HITS-CLIP, PMID 19536157 (1):
NCKAP1

Weak evidence from HITS-CLIP, PMID 23313552 (5):
ZNF426, GID4, PGM2L1, MIER3, HIF1A

Weak evidence from HITS-CLIP, PMID 23824327 (4):
- MPPE1 (metallophosphoesterase 1)
- MKX (mohawk homeobox)
- API5 (apoptosis inhibitor 5)
- POU2F3 (POU class 2 homeobox 3)

Weak evidence from HITS-CLIP, PMID 27418678 (1):
- TNFSF13B (TNF superfamily member 13b)

Weak evidence from PAR-CLIP, PMID 20371350 (7):
VIM, NUCLEOLIN, FOXK1, DESI1, SLC25A44, DLGAP3, NRBF2

Weak evidence from PAR-CLIP, PMID 21572407 (8):
- INCENP (inner centromere protein)
- NUCKS1 (nuclear casein kinase and cyclin dependent kinase substrate 1)
- ZNF598 (zinc finger protein 598, E3 ubiquitin ligase)
- RAP2C (RAP2C, member of RAS oncogene family)
- UCK2 (uridine-cytidine kinase 2)
- LIN28B (lin-28 RNA binding posttranscriptional regulator B)
- CREBBP (CREB binding lysine acetyltransferase)
- KCNJ2 (potassium inwardly rectifying channel subfamily J member 2)

Weak evidence from PAR-CLIP, PMID 22012620 (8):
- FBXL7 (F-box and leucine rich repeat protein 7)
- PLEKHA8 (pleckstrin homology domain containing A8)
- SULT1B1 (sulfotransferase family 1B member 1)
- WASL (WASP like actin nucleation promoting factor)
- CNKSR2 (connector enhancer of kinase suppressor of Ras 2)
- CNBP (CCHC-type zinc finger nucleic acid binding protein)
- SOD2 (superoxide dismutase 2)
- PDE10A (phosphodiesterase 10A)

Weak evidence from PAR-CLIP, PMID 22100165 (1):
- DDTL (D-dopachrome tautomerase like)

Weak evidence from PAR-CLIP, PMID 23446348 (4):
IGF2BP1, ODF2L, SLC25A32, ZNF793

Weak evidence from PAR-CLIP, PMID 23592263 (10):
- GADD45A (growth arrest and DNA damage inducible alpha)
- NSD2 (nuclear receptor binding SET domain protein 2)
- TAB2 (TGF-beta activated kinase 1 (MAP3K7) binding protein 2)
- LCOR (ligand dependent nuclear receptor corepressor)
- SYNJ2BP (synaptojanin 2 binding protein)
- CHD4 (chromodomain helicase DNA binding protein 4)
- POLD3 (DNA polymerase delta 3, accessory subunit)
- GLO1 (glyoxalase I)
- ARPP19 (cAMP regulated phosphoprotein 19)
- G2E3 (G2/M-phase specific E3 ubiquitin protein ligase)

Weak evidence from PAR-CLIP, PMID 26701625 (3):
- HMGA2 (high mobility group AT-hook 2)
- PPP1R14B (protein phosphatase 1 regulatory inhibitor subunit 14B)
- ZBTB20 (zinc finger and BTB domain containing 20)

Weak evidence from PAR-CLIP, PMID 27292025 (1):
- TMEM184B (transmembrane protein 184B)
